MNXR204077: reaction in the MetaNetX namespace

Reaction: UDP + trihexosyl ceramide = UDP-alpha-D-galactose + beta-GalCer
Not balanced or not checked.
Compounds:
- UDP (MNXM1102128; chebi:58223), C9H11N2O12P2, charge -3, SMILES O=C1C=CN([C@@H]2O[C@H](COP(=O)([O-])OP(=O)([O-])[O-])[C@@H](O)[C@H]2O)C(=O)N1
- trihexosyl ceramide (MNXM1560770; vmhM:thcrm_hs), C48H89NO18, charge 0, SMILES CCCCCCCCCCCCC/C=C/[C@@H](O)[C@H](CO[C@@H]1O[C@H](CO)[C@@H](O[C@@H]2O[C@H](CO)[C@H](O[C@H]3O[C@H](CO)[C@H](O)[C@H](O)[C@H]3O)C(O)[C@H]2O)[C@H](O)[C@H]1O)N=C(O)CCCCCCCCCCC
- UDP-alpha-D-galactose (MNXM1104754; chebi:66914), C15H22N2O17P2, charge -2, SMILES O=C1C=CN([C@@H]2O[C@H](COP(=O)([O-])OP(=O)([O-])O[C@H]3O[C@H](CO)[C@H](O)[C@H](O)[C@H]3O)[C@@H](O)[C@H]2O)C(=O)N1
- beta-GalCer (MNXM1508560; hmdb:HMDB0249129), C48H93NO8, charge 0, SMILES CCCCCCCCCCCCCC=CC(O)C(COC1OC(CO)C(O)C(O)C1O)NC(=O)CCCCCCCCCCCCCCCCCCCCCCC

The same reaction in each source database:
- VMH A4GALTc: galactosyl glucosyl ceramide + UDP-D-galactose(2-) => h + trihexosyl ceramide + UDP
- VMH A4GALTg: galactosyl glucosyl ceramide + UDP-D-galactose(2-) => h + trihexosyl ceramide + UDP
